Slc11a1 (MGI:MGI:1345275)
GO-CAM causal activity model. Organism: Mus musculus.

Annotated activities:
- Slc11a1 has manganese ion transmembrane transporter activity; occurs in macrophage [mutant phenotype: PMID 11067873]
- Slc11a1 acts causally upstream of or within intracellular iron ion homeostasis [mutant phenotype: PMID 11903051, PMID 19321419]
- Slc11a1 acts causally upstream of or within MHC class II biosynthetic process [mutant phenotype: PMID 8301134]
- Slc11a1 acts causally upstream of or within positive regulation of gene expression [mutant phenotype: PMID 16470178]
- Slc11a1 acts causally upstream of or within interleukin-2 production [mutant phenotype: PMID 9176118]
- Slc11a1 acts causally upstream of or within defense response to Gram-negative bacterium [mutant phenotype: PMID 6358358]
- Slc11a1 acts causally upstream of or within positive regulation of phagocytosis [mutant phenotype: PMID 18984740]
- Slc11a1 acts causally upstream of or within positive regulation of type II interferon production [mutant phenotype: PMID 18984740]
- Slc11a1 acts causally upstream of or within macrophage activation [direct assay: PMID 8529105]
- Slc11a1 acts causally upstream of or within defense response to protozoan [mutant phenotype: PMID 8033407]
- Slc11a1 acts causally upstream of or within positive regulation of T-helper 1 type immune response [mutant phenotype: PMID 18984740]
- Slc11a1 acts causally upstream of or within manganese ion transport (occurs in macrophage) [mutant phenotype: PMID 11067873]
- Slc11a1 acts causally upstream of or within response to lipopolysaccharide [mutant phenotype: PMID 17620357]
- Slc11a1 acts causally upstream of or within negative regulation of cytokine production [mutant phenotype: PMID 16470178]
- Slc11a1 acts causally upstream of or within response to type II interferon [direct assay: PMID 9261342]
- Slc11a1 acts causally upstream of or within respiratory burst [direct assay: PMID 8529105]
- Slc11a1 acts causally upstream of or within multicellular organismal-level iron ion homeostasis [mutant phenotype: PMID 19321419, PMID 9824471]
- Slc11a1 acts causally upstream of or within positive regulation of cytokine production [mutant phenotype: PMID 1541907]
- Slc11a1 acts causally upstream of or within T cell cytokine production [mutant phenotype: PMID 19116231]
- Slc11a1 acts causally upstream of or within activation of protein kinase activity [mutant phenotype: PMID 8301134]
- Slc11a1 acts causally upstream of or within defense response to bacterium [mutant phenotype: PMID 7650477]
- Slc11a1 acts causally upstream of or within inflammatory response [mutant phenotype: PMID 19116231]
- Slc11a1 acts causally upstream of or within response to bacterium [mutant phenotype: PMID 8490962]
- Slc11a1 acts causally upstream of or within mRNA stabilization [mutant phenotype: PMID 9009318]
- Slc11a1 acts causally upstream of or within interleukin-3 production [mutant phenotype: PMID 9176118]
- Slc11a1 acts causally upstream of or within nitrite transport [direct assay: PMID 8529105]
- Slc11a1 acts causally upstream of or within positive regulation of transcription by RNA polymerase II [mutant phenotype: PMID 17620357]
- Slc11a1 acts causally upstream of or within antigen processing and presentation of peptide antigen [mutant phenotype: PMID 17620357]
- Slc11a1 acts causally upstream of or within vacuolar acidification [mutant phenotype: PMID 18984740]
- Slc11a1 acts causally upstream of or within positive regulation of dendritic cell antigen processing and presentation [mutant phenotype: PMID 18984740]
- Slc11a1 acts causally upstream of or within phagocytosis [mutant phenotype: PMID 18045875]
- Slc11a1 acts causally upstream of or within wound healing [mutant phenotype: PMID 16470178]
- Slc11a1 acts causally upstream of or within T cell proliferation involved in immune response [mutant phenotype: PMID 9176118]
- Slc11a1 acts causally upstream of or within L-arginine transmembrane transport [direct assay: PMID 8529105]
Other statements:
- Slc11a1 (located in endosome membrane) [direct assay: PMID 9034150]
- Slc11a1 (located in late endosome) [direct assay: PMID 16905747]
- Slc11a1 (located in late endosome) [direct assay: PMID 17620357]
- Slc11a1 (located in lysosome (part of dendritic cell)) [direct assay: PMID 17620357]
- Slc11a1 (located in lysosome) [direct assay: PMID 16905747]
- Slc11a1 (located in not cell surface) [direct assay: PMID 17097837]
- Slc11a1 (located in phagocytic vesicle membrane (part of macrophage)) [mutant phenotype: PMID 11067873]
- Slc11a1 (located in phagocytic vesicle membrane) [direct assay: PMID 9271100]